Organism: Streptococcus pneumoniae serotype 19F (strain G54)

Sub-pathway: D-ribose 5-phosphate from D-ribulose 5-phosphate (non-oxidative stage)
Step 1 of 1: Ribose-5-phosphate isomerase A, gene rpiA (SPG_0749), UniProt B5E3K1, EC 5.3.1.6
  aldehydo-D-ribose 5-phosphate = D-ribulose 5-phosphate [RHEA:14657]
  Function: Catalyzes the reversible conversion of ribose-5-phosphate to ribulose 5-phosphate.
  Evidence for the pathway: by sequence model

Pathway: pentose phosphate pathway (carbohydrate degradation) in Streptococcus pneumoniae serotype 19F (strain G54).
